# bacteriochlorophyllide a dehydrogenase
KEGG ortholog K11337
Symbol: bchC
EC: 1.1.1.396

## Reactions catalysed
  3-Hydroxyethylbacteriochlorophyllide a + NAD+ <=> Bacteriochlorophyllide a + NADH + H+ (R09055)

## Pathways
  Porphyrin metabolism (map00860)
  Biosynthesis of secondary metabolites (map01110)

## Functional classification
  Enzymes > 1. Oxidoreductases > 1.1  Acting on the CH-OH group of donors > 1.1.1  With NAD+ or NADP+ as acceptor > 1.1.1.396  bacteriochlorophyllide a dehydrogenase

## References
  Kim EJ et al. Superoxide generation by chlorophyllide a reductase of Rhodobacter sphaeroides. J Biol Chem 283:3718-30 (2008) doi:10.1074/jbc.M707774200
  McGlynn P and Hunter CN. Genetic analysis of the bchC and bchA genes of Rhodobacter sphaeroides. Mol Gen Genet 236:227-34 (1993) PMID:8437569
